hsa-miR-4742-3p
Homo sapiens, DIANA-TarBase

Experimentally supported targets (22):
- ANKIB1 (ankyrin repeat and IBR domain containing 1)
- C6orf120 (chromosome 6 open reading frame 120)
- CAMK4 (calcium/calmodulin dependent protein kinase IV)
- CCDC6 (coiled-coil domain containing 6)
- CPSF2 (cleavage and polyadenylation specific factor 2)
- EIF2B5 (eukaryotic translation initiation factor 2B subunit epsilon)
- FGD4 (FYVE, RhoGEF and PH domain containing 4)
- LATS1 (large tumor suppressor kinase 1)
- MCL1 (MCL1 apoptosis regulator, BCL2 family member)
- MEF2C (myocyte enhancer factor 2C)
- MIEF1 (mitochondrial elongation factor 1)
- NFYC (nuclear transcription factor Y subunit gamma)
- NHLRC2 (NHL repeat containing 2)
- RAC1 (Rac family small GTPase 1)
- RAPGEF5 (Rap guanine nucleotide exchange factor 5)
- SLC38A9 (solute carrier family 38 member 9)
- SLC44A1 (solute carrier family 44 member 1)
- TRIP11 (thyroid hormone receptor interactor 11)
- UBE2J1 (ubiquitin conjugating enzyme E2 J1)
- UHMK1 (U2AF homology motif kinase 1)
- USP9X (ubiquitin specific peptidase 9 X-linked)
- YTHDF3 (YTH N6-methyladenosine RNA binding protein F3)
